microRNA: hsa-miR-338-5p
Species: Homo sapiens
Database: miRTarBase
Content: experimentally tested microRNA to target interactions; genes are those of the organism named

Repressed targets with strong evidence (7):
- BMI1 (BMI1 proto-oncogene, polycomb ring finger): ChIP-seq, Immunohistochemistry, Luciferase reporter assay, qRT-PCR, Western blot (site AUGAUGGAAUUAAUAUUGUA, AUGAUGGAAUUAAUACCUUA); PMID 27166996
- SPRY1 (sprouty RTK signaling antagonist 1): Luciferase reporter assay; PMID 28098403
- LPAR1 (lysophosphatidic acid receptor 1): Immunohistochemistry, Luciferase reporter assay, qRT-PCR, Western blot; PMID 27508041
- EFEMP1 (EGF-like fibulin extracellular matrix protein 1): Immunohistochemistry, Luciferase reporter assay, qRT-PCR, Western blot; PMID 28292024
- ID1 (inhibitor of DNA binding 1): Luciferase reporter assay, Western blotting, qRT-PCR; PMID 31646712
- NRP1 (neuropilin 1): Luciferase reporter assay, qRT-PCR, Western blot; PMID 25204970
- CD274 (CD274 molecule): Luciferase reporter assay; PMID 27080341

Tested and not found to be a functional target (1):
- LRP1 (LDL receptor related protein 1): qRT-PCR, Luciferase reporter assay, Western blot; PMID 19665999

Weak evidence from HITS-CLIP, PMID 19536157 (4):
GDE1, ARL14EPL, COMMD3-BMI1, ABI2

Weak evidence from HITS-CLIP, PMID 21572407 (1):
CALHM5

Weak evidence from HITS-CLIP, PMID 23313552 (6):
- CAV1 (caveolin 1)
- CEMIP2 (cell migration inducing hyaluronidase 2)
- GATAD2B (GATA zinc finger domain containing 2B)
- NECAB1 (N-terminal EF-hand calcium binding protein 1)
- TM4SF1 (transmembrane 4 L six family member 1)
- UBE2H (ubiquitin conjugating enzyme E2 H)

Weak evidence from HITS-CLIP, PMID 23824327 (7):
- CCN2 (cellular communication network factor 2)
- ITPRIPL2 (ITPRIP like 2)
- SOX9 (SRY-box transcription factor 9)
- TFAP2A (transcription factor AP-2 alpha)
- TLCD4 (TLC domain containing 4)
- TNIP3 (TNFAIP3 interacting protein 3)
- XKR4 (XK related 4)

Weak evidence from HITS-CLIP, PMID 27418678 (1):
- ZNF585A (zinc finger protein 585A)

Weak evidence from HITS-CLIP, PMID 28735896 (1):
- CMTM6 (CKLF like MARVEL transmembrane domain containing 6)

Weak evidence from PAR-CLIP, HITS-CLIP, PMID 21572407 (3):
- CDC5L (cell division cycle 5 like)
- CRCP (CGRP receptor component)
- CSMD1 (CUB and Sushi multiple domains 1)

Weak evidence from PAR-CLIP, PMID 20371350 (16):
ADM, CREBRF, ETS2, GOLT1B, INO80D, MATR3, NHS, NUCLEOLIN, NUFIP2, OBI1, RNF44, SUPT16H, TRA2B, TTC33, YY1, ZNF367

Weak evidence from PAR-CLIP, PMID 21572407 (19):
- PDIK1L (PDLIM1 interacting kinase 1 like)
- ZFP37 (ZFP37 zinc finger protein)
- PPIF (peptidylprolyl isomerase F)
- RCAN2 (regulator of calcineurin 2)
- RPL37 (ribosomal protein L37)
- USP46 (ubiquitin specific peptidase 46)
- ARF1 (ARF GTPase 1)
- STC2 (stanniocalcin 2)
- MYZAP (myocardial zonula adherens protein)
- CREBBP (CREB binding lysine acetyltransferase)
- TNPO1 (transportin 1)
- TVP23C (trans-golgi network vesicle protein 23 homolog C)
- TOB1 (transducer of ERBB2, 1)
- RTN4 (reticulon 4)
- DDX5 (DEAD-box helicase 5)
- RAB1A (RAB1A, member RAS oncogene family)
- HOXA10 (homeobox A10)
- PFDN2 (prefoldin subunit 2)
- SLC35A5 (solute carrier family 35 member A5)

Weak evidence from PAR-CLIP, PMID 22012620 (14):
ACBD7, TBC1D15, AMOTL1, XIRP2, IKBKG, VLDLR, KLF3, PTBP2, ERGIC2, GOLGA7, USP51, PPP1R10, FAM168B, QSER1

Weak evidence from PAR-CLIP, PMID 22100165 (1):
CNKSR3

Weak evidence from PAR-CLIP, PMID 22291592 (2):
- DUSP18 (dual specificity phosphatase 18)
- FEM1C (fem-1 homolog C)

Weak evidence from PAR-CLIP, PMID 23446348 (3):
- RSBN1 (round spermatid basic protein 1)
- BTG3 (BTG anti-proliferation factor 3)
- RPS4X (ribosomal protein S4 X-linked)

Weak evidence from PAR-CLIP, PMID 23592263 (13):
- GTF2A1 (general transcription factor IIA subunit 1)
- MSI2 (musashi RNA binding protein 2)
- CLDN1 (claudin 1)
- CAPRIN2 (caprin family member 2)
- ARAP2 (ArfGAP with RhoGAP domain, ankyrin repeat and PH domain 2)
- YWHAG (tyrosine 3-monooxygenase/tryptophan 5-monooxygenase activation protein gamma)
- ARMCX6 (armadillo repeat containing X-linked 6)
- SMG1 (SMG1 nonsense mediated mRNA decay associated PI3K related kinase)
- SRSF1 (serine and arginine rich splicing factor 1)
- HSPA8 (heat shock protein family A (Hsp70) member 8)
- UBE2G1 (ubiquitin conjugating enzyme E2 G1)
- FIGN (fidgetin, microtubule severing factor)
- CTTN (cortactin)

Weak evidence from PAR-CLIP, PMID 24398324 (3):
- PSMD7 (proteasome 26S subunit, non-ATPase 7)
- SMARCAD1 (SNF2 related chromatin remodeling ATPase with DExD box 1)
- MED13 (mediator complex subunit 13)

Weak evidence from PAR-CLIP, PMID 26701625 (2):
ERO1A, NUDT3

Weak evidence from PAR-CLIP, PMID 27292025 (2):
PHLPP2 ZMAT2
